Pathway: protoporphyrin-IX biosynthesis
Organism: Pasteurella multocida (strain Pm70)

Class: Porphyrin-containing compound metabolism

Sub-pathway: 5-aminolevulinate from L-glutamyl-tRNA(Glu)
Step 1 of 2: Glutamyl-tRNA reductase, gene hemA (PM0684), UniProt P95525, EC 1.2.1.70
  (S)-4-amino-5-oxopentanoate + tRNA(Glu) + NADP(+) = L-glutamyl-tRNA(Glu) + NADPH + H(+) [RHEA:12344]
  Evidence for the pathway: by sequence model
Step 2 of 2: Glutamate-1-semialdehyde 2,1-aminomutase, gene hemL (PM0462), UniProt Q9CNG9, EC 5.4.3.8
  (S)-4-amino-5-oxopentanoate = 5-aminolevulinate [RHEA:14265]
  Cofactors: pyridoxal 5'-phosphate
  Location: Cytoplasm
  Evidence for the pathway: by sequence model

Sub-pathway: coproporphyrinogen-III from 5-aminolevulinate
Step 2 of 4: Porphobilinogen deaminase, gene hemC (PM1812), UniProt Q9CK24, EC 2.5.1.61
  4 porphobilinogen + H2O = hydroxymethylbilane + 4 NH4(+) [RHEA:13185]
  Cofactors: dipyrromethane
  Function: Tetrapolymerization of the monopyrrole PBG into the hydroxymethylbilane pre-uroporphyrinogen in several discrete steps.
Step 4 of 4: Uroporphyrinogen decarboxylase, gene hemE (PM1734), UniProt P57964, EC 4.1.1.37
  uroporphyrinogen III + 4 H(+) = coproporphyrinogen III + 4 CO2 [RHEA:19865]
  Location: Cytoplasm
  Function: Catalyzes the decarboxylation of four acetate groups of uroporphyrinogen-III to yield coproporphyrinogen-III.
  Evidence for the pathway: by sequence model
